Text mining of the figure suggests these Homo sapiens genes: ATF6, BAX, EIF2AK3, CDK1, CAT, ACHE, TH, RPS3, MYC, CTCF, AN, SF3A1, STAT3, ESRRB, RBM22
Text mining of the figure suggests these Mus musculus genes: Atf6, Bax, Eif2ak3, Cdk1, Sha, Cat, Ache, Th, Nano, Rps3, Myc, Ctcf, Sf3a1, te, Stat3, Esrrb, Rbm22

Caption: The network analysis of identified cancer-related mRNAs and aberrantly expressed mRNAs in cancer cells. The expression of identified cancer-related RBPs was regulated by the classical cell survival signal pathway (A). mRNAs that are overexpressed in cancer cells were shown to be regulated by the identified cancer-related RBPs in cancerous cells (B).
Paper: The Identification of RNA-Binding Proteins Functionally Associated with Tumor Progression in Gastrointestinal Cancer. Hiroaki Konishi, et al. Cancers (Basel). 2021 Jul;13(13):3165. PMC8269357, F6
Pathway figure: Identification of RNA-Binding Proteins Functionally Associated with Tumor Progression in Gastrointestinal Cancer
